EC 3.1.4.54: N-acetylphosphatidylethanolamine-hydrolysing phospholipase D (BRENDA) (part 2 of 3)
Reaction: N-acylphosphatidylethanolamine + H2O = N-acylethanolamine + a 1,2-diacylglycerol 3-phosphate
Function in Mus musculus: malfunction (NAPE-PLD -/- mice have greatly reduced brain levels of long-chain saturated N-acylethanolamines but wild-type levels of polyunsaturated N-acylethanolamines (e.g., anandamide), suggesting an important role for NAPE-PLD in the biosynthesis of at least a subset of endogenous NAEs in the mammalian nervous system) [Egertova 2008]; physiological function (the enzyme is involved in formation of N-acylethanolamines, membrane-derived lipids that are utilized as signaling molecules in the nervous system (e.g., the endocannabinoid anandamide). N-acylethanolamines generated by NAPE-PLD in axons may act as anterograde synaptic signaling molecules that regulate the activity of postsynaptic neurons) [Egertova 2008]; malfunction (generation and characterization of mice with a targeted disruption in the NAPE-PLD gene [NAPE-PLD(-/-) mice]. Brain tissue from NAPE-PLD-(-/-) mice shows more than a 5fold reduction in the calcium-dependent conversion of N-acyl-phosphatidylethanolamines to N-acylethanolamines bearing both saturated and polyunsaturated N-acyl chains. Only the former group of N-acylethanolamines is decreased in level in NAPE-PLD(-/-) brains, and these reductions are most dramatic for N-acylethanolamines bearing very long acyl chains (above C20). Further studies identified a calcium independent phospholipase D activity in brains from NAPE-PLD(-/-) mice that accepts multiple N-acylethanolamine substrates, including the anandamide precursor C20:4 N-acylphosphatidylethanolamine) [Leung 2006]; malfunction (the enzyme is involved in the biosynthesis of anandamide, an endocannabinoid that belongs to the class of bioactive, long-chain N-acylethanolamines. Analysis of NAPE-PLD-deficient mice reveals the presence of NAPE-PLD independent pathways for the anandamide formation) [Okamoto 2007]; physiological function (the enzyme is involved in the biosynthesis of anandamide, an endocannabinoid that belongs to the class of bioactive, long-chain N-acylethanolamines. Analysis of NAPE-PLD-deficient mice reveals the presence of NAPE-PLD independent pathways for the anandamide formation) [Okamoto 2007]; physiological function (the down-regulation of NAPE-PLD expression may be functionally important because mutant NAPE-PLD-null mice, in which this regulatory process is defective, are unable to mount a normal inflammatory reaction in response to carrageenan) [Zhu 2011]; physiological function (NAPE-PLD produces various long and medium chain bioactive N-acylethanolamines, including anandamide in a Ca2+-dependent fashion. Primary sensory neurons, including the capsaicin-sensitive cells are capable of producing anandamide) [Nagy 2009]
Function in Mus musculus: malfunction (anorectic effect of NAPE in NAPE-hydrolysing phospholipase D knockout animals, food intake studies in NAPE-PLD-/- mice, overview) [Wellner 2011]; malfunction (remarkable accumulation of 1-alkenyl-2-hydroxy-glycero-3-phospho(N-acyl)ethanolamines in the brain of NAPE-PLD-deficient mice) [Tsuboi 2011]; metabolism (NAPE-PLD-dependent and -independent, via lysophospholipase D, N-acylphosphatidylethanolamines metabolism in the brain, overview. Brain tissue N-acylethanolamines, including anandamide, can be formed from N-acylated plasmalogen through an NAPE-PLD-independent pathway as well as by their direct release via NAPE-PLD.) [Tsuboi 2011]; brain homogenate also form N-palmitoylethanolamine, N-oleoylethanolamine, and anandamide from their corresponding lyso pNAPEs by a Mg2+-dependent lysophospholipase D [Tsuboi 2011]; physiological function (NAPE-PLD is involved in formation of N-acylethanolamines, e.g. include anandamide, N-palmitoylethanolamine,, and N-oleoylethanolamine, from N-acylphosphatidylethanolamines in the brain) [Tsuboi 2011]; physiological function (approximately 60% of cannabinoid-1 receptor-labeled axonal profiles oppose or converge with axon terminals containing N-acylphosphatidylethanolamine-hydrolyzing phospholipase D immunoreactivity. Cannabinoid-1 receptors in the mouse ventral pallidum have subcellular distributions consistent with on demand activation by endocannabinoids that can regulate the release of functionally opposed opioid peptides and also modulate inhibitory and excitatory transmission) [Pickel 2012]; physiological function (in brain of NAPE-PLD knockout mice, levels of all 6 N-acyl ethanolamines measured are significantly reduced. 2-Arachidonyl glycerol levels are significantly increased in the brainstem of knockout mice, and levels of arachidonic acid are significantly decreased exclusively in brainstem. N-arachidonoyl glycine levels are significantly increased in 4 brain regions and levels of prostaglandin PGE2 are increased in 6 of 8 brain regions in knockout mice) [Leishman 2016]; physiological function (deletion of NAPE-PLD does not alter the N-acylethanolamine levels of heart, kidney, liver, and jejunum. N-acyl-phosphatidylethanolamine levels except in jejunum are significantly higher in NAPE-PLD-/- mice than in wild-type mice. Glycero-3-phospho-N-acylethanolamine species having an acyl moiety with 22 carbons and 6 double bonds are enriched in these peripheral tissues. 18:2-acyl-containing N-acyl-phosphatidylethanolamine species are predominant over 18:1-containing species in heart, liver, and jejunum) [Inoue 2017]
Function in Mus musculus: physiological function (feeding of post-weaning male wild-type, NAPE-PLD-/+ and NAPE-PLD -/- mice isocaloric fat diets leads to increased levels in brain docosahexaenoic acid in NAPE-PLD-/+ and NAPE-PLD-/- mice compared to wild-type consuming fish oil. In NAPE-PLD-/- mice, brain docosahexaenoylethanolamide levels are higher after fish oil feeding. Liver and jejunum arachidonoylethanolamide, 1,2-arachidonoylglycerol and docosahexaenoylethanolamide levels reflect their corresponding fatty acid precursors. NAPE-PLD -/- mice have lower oleoylethanolamide levels in the jejunum and a leaner phenotype compared to wild-type mice) [Lin 2018]
Expression in Mus musculus: Nape-pld is regulated by ovarian steroid hormones via their nuclear receptors [Guo 2005]; down-regulated (the pro-inflammatory bacterial endotoxin, lipopolysaccharide, decreases palmitoylethanolamide biosynthesis in RAW264.7 macrophages by suppressing the transcription of NAPE-PLD, which catalyzes the production of palmitoylethanolamide and other lipid amides. Liopolysaccharide treatment reduces acetylation of histone proteins bound to the NAPE-PLD promoter, an effect that is blocked by the histone deacetylase inhibitor richostatin A. The transcription factor Sp1 is involved in regulating baseline NAPE-PLD expression, but not in the transcriptional suppression induced by lipopolysaccharide. The down-regulation of NAPE-PLD expression may be functionally important because mutant NAPE-PLD-null mice, in which this regulatory process is defective, are unable to mount a normal inflammatory reaction in response to carrageenan) [Zhu 2011]; down-regulated (capsaicin treatment overnight downregulates NAPE-PLD expression in capsaicin-sensitive cells by 70% at 0.01 mM) [Nagy 2009]; down-regulated (ethanol downregulates microglial NAPE-PLD expression by activating cAMP/PKA and ERK1/2) [Correa 2016]
Source tissue in Mus musculus: brain (widely distributed with higher specific activities in brain, kidney and testis) [Ueda 2005]; kidney (widely distributed with higher specific activities in brain, kidney and testis) [Ueda 2005]; testis (widely distributed with higher specific activities in brain, kidney and testis) [Ueda 2005]; brain (NAPE-PLD is expressed by specific populations of neurons in the brain and targeted to axonal processes. In the dentate gyrus a strong mRNA signal is detected in granule cells. Immunocytochemical analysis reveales intense NAPE-PLD immunoreactivity in the axons of granule cells (mossy fibers) and in axons of the vomeronasal nerve that project to the accessory olfactory bulb. NAPE-PLD expression is detected in hippocampus, cortex, thalamus, hypothalamus, but the intensity of immunostaining is weaker than in mossy fibers) [Egertova 2008]; brain [Fezza 2005, Leung 2006, Nagy 2009, Wellner 2011, Tsuboi 2011, Leishman 2016]; cerebellum [Fezza 2005]; cerebral cortex [Fezza 2005]; corpus striatum [Fezza 2005]; liver (highest specific acitivity) [Fezza 2005]; brain (activity detected in almost all of the mouse organs, with higher specific activities in brain, kidney, and testis) [Okamoto 2007]; kidney (activity detected in almost all of the mouse organs, with higher specific activities in brain, kidney, and testis) [Okamoto 2007]; oviduct (NAPE-PLD is expressed in mouse oviduct on days one to four of pregnancy) [Okamoto 2007]; testis (activity detected in almost all of the mouse organs, with higher specific activities in brain, kidney, and testis) [Okamoto 2007]; uterus (NAPE-PLD is a major player in regulating the dynamic levels of anandamide in the uterus during early pregnancy) [Guo 2005]; brain (the enzyme concentrated presynaptically in several types of hippocampal excitatory axon terminals. Localized predominantly on the intracellular membrane cisternae of axonal calcium stores. The highest density of NAPE-PLD is found in mossy terminals of granule cells, which do not express CB1 receptors) [Nyilas 2008]; brain (a large degree of colocalization between transient receptor potential vanilloid type 1 and NAPE-PLD or fatty acid amide hydrolase, cycloxygenase-2, 12-lipoxygenase and catechol-O-methyltransferase is found in the hippocampal pyramidal neurons of the CA3 area of the Ammonยs horn and (with the exception of 12-lipoxyghenase) in some Purkinje cells) [Cristino 2008]; cerebellar cortex [Cristino 2008]; hippocampus [Cristino 2008]
Source tissue in Mus musculus: ganglion (expression of NAPE-PLD in dorsal root ganglia) [Nagy 2009]; heart [Nagy 2009]; neuronal tissue distribution of NAPE-PLD expression analysis, quantitative realtime PCR [Nagy 2009]; neuron (cultured primary sensory neurons) [Nagy 2009]; hypothalamus (ventromedial nucleus. N-arachidonoylphosphatidylethanolamine phospholipase D is localized presynaptically and postsynaptically but shows a preferential distribution in dendrites. The dorsomedial region of the ventromedial nucleus of the hypothalamus displays the necessary machinery for the endocannabinoid-mediated modulation of synaptic transmission of brain circuitries that regulate important hypothalamic functions such as feeding behaviors) [Reguero 2014]; neuron (approximately 60% of cannabinoid-1 receptor-labeled axonal profiles oppose or converge with axon terminals containing N-acylphosphatidylethanolamine-hydrolyzing phospholipase D immunoreactivity) [Pickel 2012]; ventral pallidum (ventral palladium, approximately 60% of cannabinoid-1 receptor-labeled axonal profiles oppose or converge with axon terminals containing N-acylphosphatidylethanolamine-hydrolyzing phospholipase D immunoreactivity) [Pickel 2012]; BV-2 cell [Correa 2016]
Post-translational modification in Mus musculus: the enzyme is not a subject to posttranslational modification [Wang 2009]
Variants in Mus musculus: construction of and food intake studies in NAPE-PLD-/- mice, phenotype, overview [Wellner 2011]; generation of NAPE-PLD-/- mice, phenotype, overview [Tsuboi 2011]
Subunits in Mus musculus: x * 45816, calculated from sequence [Wang 2009]
Molecular weight in Mus musculus: 45816 Da (x * 45816, calculated from sequence) [Wang 2009]
pH optimum in Mus musculus: 7.4 (assay at) [Fezza 2005, Tsuboi 2011]; 8 (assay at) [Leung 2006]
Temperature optimum in Mus musculus: 37 °C (assay at) [Fezza 2005, Leung 2006, Tsuboi 2011]
Cloning in Mus musculus: expression in COS-7 cells [Ueda 2005]; HEK-293 and CHO-K1 cell are stably transfected with mouse NAPE-PLD cDNA. Overexpressed NAPE-PLD is capable of forming N-acylethanolamines, including anandamide, in living cells. Overexpression of NAPE-PLD causes a decrease in the total amount of N-acylphosphatidylethanolamines and an increase in the total amount of N-acylethanolamines without showing obvious selectivity for N-acyl species of the endogenous N-acylphosphatidylethanolamines and N-acylethanolamines [Okamoto 2005]
Application in Mus musculus: medicine (the dorsomedial region of the ventromedial nucleus of the hypothalamusdisplays the necessary machinery for the endocannabinoid-mediated modulation of synaptic transmission of brain circuitries that regulate important hypothalamic functions such as feeding behaviors) [Reguero 2014]; medicine (effects of acute ethanol exposure to murine BV2 microglial cells. Ethanol downregulates microglial NAPE-PLD expression by activating cAMP/PKA and ERK1/2. Ethanol induces an increase in histone acetyltransferase activity which leads to higher levels of acetylation of histone H3) [Correa 2016]; nutrition (delivering of N-acylphosphatidylethanolamines and N-acylethanolamides intestinally using gut bacteria synthesizing them. Unlike in wild-type mice, increasing intestinal levels of N-acylphosphatidylethanolamines using N-acylphosphatidylethanolamine-synthesizing bacteria in Nape-Pld-/- mice fails to reduce food intake and weight gain or alter gene expression. Increasing intestinal N-acylethanolamide levels in Nape-Pld-/- mice using N-acylethanolamide-synthesizing bacteria induces all of these effects. The N-acylethanolamide-synthesizing bacteria also markedly increase N-acylethanolamide levels and decrease inflammatory gene expression in omental adipose tissue) [Chen 2017]; nutrition (feeding of post-weaning male wild-type, NAPE-PLD-/+ and NAPE-PLD -/- mice isocaloric fat diets leads to increased levels in brain docosahexaenoic acid in NAPE-PLD-/+ and NAPE-PLD-/- mice compared to wild-type consuming fish oil. In NAPE-PLD-/- mice, brain docosahexaenoylethanolamide levels are higher after fish oil feeding. Liver and jejunum arachidonoylethanolamide, 1,2-arachidonoylglycerol and docosahexaenoylethanolamide levels reflect their corresponding fatty acid precursors. NAPE-PLD -/- mice have lower oleoylethanolamide levels in the jejunum and a leaner phenotype compared to wild-type mice) [Lin 2018]
Names used in Mus musculus: NAPE-PLD [Ueda 2005, Egertova 2008, Fezza 2005, Leung 2006, Okamoto 2007, Nyilas 2008, Zhu 2011, Cristino 2008, Nagy 2009, Wellner 2011, Tsuboi 2011, Leishman 2016]; N-acyl-phosphatidylethanolamine-specific phospholipase D [Fezza 2005, Cristino 2008]; N-acylphosphatidylethanolamine-specific phospholipase D [Zhu 2011]; N-acyl phosphatidylethanolamine phospholipase D [Nagy 2009]; NAPE-hydrolysing phospholipase D [Wellner 2011]

Protein in Homo sapiens: NAPEPLD (Q6IQ20) [Wang 2006, Okamoto 2007, Petersen 2009, Wang 2009, Castellani 2017, Magotti 2015]; studied in [Wang 2008, Scott 2015]
Natural substrates and products in Homo sapiens: N-acylphosphatidylethanolamine + H2O -> N-acylethanolamine + phosphatidate (N-acylethanolamines constitute a family of endogenous bioactive lipids that includes arachidonoylethanolamide, i.e. anandamide, palmitoylethanolamide, and oleoylethanolamide. These lipids are formed from their respective N-acylated ethanolamine phospholipid precursor by the action of a phospholipase D enzyme, NAPE-PLD. The bioactive lipids may influence, amongst others: neuroinflammation, food intake, and oocyte implantation) [Petersen 2009]; N-arachidonoylphosphatidylethanolamine + H2O -> N-arachidonoylethanolamine + phosphatidic acid (the enzyme is involved in the biosynthesis of anandamide (N-arachidonoylethanolamine). NAPE-PLD is responsible for the conversion of N-acylphosphatidylethanolamines to N-acylethanolamines in vivo, but other enzyme(s) or pathway(s) are also involved in it, especially in the formation of polyunsaturated N-acylethanolamines, including anandamide. Unlike classical neurotransmitters and neuropeptides, endocannabinoids are not stored in vesicles in the cell, rather they are produced on demand from membrane phospholipids by a series of intracellular enzymes and released from cells, followed by immediate action as signaling molecules. Binding of endocannabinoids as well as cannabinoids to cannabinoid receptors results in the decrease in intracellular cyclic AMP level and the activation of mitogen-activated protein kinase through the coupled Gi/o proteins. The activation of cannabinoid receptors modulates ion channels through Gi/o proteins, leading to the activation of A-type and inwardly rectifying potassium channels and the inhibition of N-type and P/Q-type calcium channels. The endocannabinoid system is involved in a broad range of physiological functions, such as emotion, cardiovascular regulation, energy metabolism, and reproduction, and in a growing number of pathophysiological conditions; product: N-arachidonoylethanolamine i.e. anandamide) [Wang 2009]
Substrates and products in Homo sapiens: N-palmitoyl-1,2-dioleoyl-phosphatidylethanolamine + H2O -> N-palmitoylethanolamine + 1,2-dioleoyl-sn-glycerol 3-phosphate [Wang 2006]; 1,2-dihexadecyl-sn-glycerol-3-phospho-(N-palmitoyl)ethanolamine + H2O -> N-palmitoylethanolamine + 1,2-dihexadecyl-sn-glycerol-3-phosphate [Petersen 2009]; N-palmitoyl-1,2-dilauroylphosphatidylethanolamine + H2O -> N-palmitoylethanolamine + 1,2-dilauroyl-sn-glycerol 3-phosphate [Petersen 2009]; N-arachidonoylphosphatidylethanolamine + H2O -> N-arachidonoylethanolamine + phosphatidic acid [Wang 2009]
Metals and ions in Homo sapiens: Zn2+ (NAPE-PLD is a zinc metallohydrolase) [Petersen 2009]; Zn2+ (a binuclear Zn2+ center is involved in hydrolysis) [Magotti 2015]
Activators (+) in Homo sapiens: 1,2-dihexanoyl-glycero-3-(hexanoylamino)propylphosphonate (i.e. AHP-57, a phosphonic acid, activates 1.9fold at 1 mM) [Petersen 2009]; cardiolipin (from bovine liver, activates by 68% at 1 mM) [Petersen 2009]; methyl-1,2-dihexanoyl-glycero-3-(hexanoylamino)propylphosphonate (i.e. AHP-38, a methylphosphonate, activates 68% at 1 mM) [Petersen 2009]; methyl-1,2-dihexanoyl-glycero-3-(tetradecanoylamino)propylphosphonate (i.e. AHP-36, a methylphosphonate, activates 2fold at 1 mM) [Petersen 2009]; activator synthesis, overview [Petersen 2009]; phosphatidylbutanol (activates 81% at 1 mM) [Petersen 2009]; phosphatidylcholine (activates 2.75fold at 1 mM) [Petersen 2009]; phosphatidylethanolamine (activates) [Petersen 2009]; phosphatidylethanolamine (activates 5.91fold at 1 mM) [Petersen 2009]; phosphatidylinositol (activates 99% at 1 mM) [Petersen 2009]; deoxycholate (presence of deoxycholate stabilizes the enzyme dimer and increases the catalytic activity with EC50 value of 0.186 mM. Binding is rapid and reversible) [Magotti 2015]
Inhibitors (-) in Homo sapiens: 1,2-dihexanoyl-glycero-N-(3-(tetradecanoylamino)propyl)phosphoramidate (i.e. AHP-71B, 96.6% inhibition at 1 mM) [Petersen 2009]; N-(2,4-dinitrophenyl)-1-palmitoyl-2-oleoyl-sn-glycero-3-phosphoethanolamine (1 mM, 35.6% inhibition) [Petersen 2009]; nitrocefin [Petersen 2009]; phosphatidylhexanol [Petersen 2009]; 4-(4-(2-(3-methoxyphenyl)benzo[b]thiophen-3-yl)phenoxy)-N,N-dimethylethan-1-amine (compound additionally inhibits human phospholipases Pld1 and Pld2 and Pseudomonas aeruginosa PldA) [Scott 2015]; 2,4-dioxo-N-[4-(4-pyridyl)phenyl]-1H-quinazoline-6-sulfonamide (reversible uncompetitive inhibitor, compound binds via a reversible mechanism to the enzyme's zinc center. Compound is not inhibitory to carbonic anhydrase II, neutral endopeptidase and angiotensin-converting enzyme) [Castellani 2017]
IC50 in Homo sapiens: 0.01 mM for 1,2-dihexanoyl-glycero-N-(3-(tetradecanoylamino)propyl)phosphoramidate (pH 8.0, 37°C) [Petersen 2009]; 0.067 mM for 4-(4-(2-(3-methoxyphenyl)benzo[b]thiophen-3-yl)phenoxy)-N,N-dimethylethan-1-amine (pH 7.5, 37°C) [Scott 2015]; 0.0367 mM for 2,4-dioxo-N-[4-(4-pyridyl)phenyl]-1H-quinazoline-6-sulfonamide (mutant Q320S, pH not specified in the publication, temperature not specified in the publication) [Castellani 2017]; 0.0462 mM for 2,4-dioxo-N-[4-(4-pyridyl)phenyl]-1H-quinazoline-6-sulfonamide (wild-type, pH not specified in the publication, temperature not specified in the publication) [Castellani 2017]; 0.0892 mM for 2,4-dioxo-N-[4-(4-pyridyl)phenyl]-1H-quinazoline-6-sulfonamide (mutant Q320A, pH not specified in the publication, temperature not specified in the publication) [Castellani 2017]
KM in Homo sapiens: 0.0029 mM for N-palmitoyl-1,2-dioleoyl-phosphatidylethanolamine (37°C, pH 7.4, mutant enzyme D389N) [Wang 2006]; 0.0037 mM for N-palmitoyl-1,2-dioleoyl-phosphatidylethanolamine (37°C, pH 7.4, mutant enzyme S152A) [Wang 2006]; 0.0046 mM for N-palmitoyl-1,2-dioleoyl-phosphatidylethanolamine (37°C, pH 7.4, wild-type enzyme) [Wang 2006]
Function in Homo sapiens: metabolism (the enzyme catalyzes a step in the biosynthesis of N-acylethanolamines, the biosynthetic route of N-acylethanolamines seems to involve at least three alternative pathways, overview) [Petersen 2009]
Localisation in Homo sapiens: membrane (associated to membrane. At the membrane interface, the NAPE-PLD dimer forms a hydrophobic nook that contains two molecules of phosphatidylethanolamine, one bound to each monomer) [Magotti 2015]
Source tissue in Homo sapiens: DU-145 cell [Wang 2008]; LNCaP cell [Wang 2008]; PC-3 cell [Wang 2008]; prostate cancer cell [Wang 2008]; prostate gland epithelium [Wang 2008]
Post-translational modification in Homo sapiens: the enzyme is not a subject to posttranslational modification [Wang 2009]
Variants in Homo sapiens: D389N (Vmax is about 87% of wild-type activity, single nucleotide polymorphism mutant) [Wang 2006]; H380R (complete loss of activity, single nucleotide polymorphism mutant) [Wang 2006]; L207F (complete loss of activity, single nucleotide polymorphism mutant of) [Wang 2006]; S152A (Vmax is about 84% of wild-type activity, single nucleotide polymorphism mutant) [Wang 2006]; Q320A (decrease in catalytic activity) [Castellani 2017]; Q320S (decrease in catalytic activity) [Castellani 2017]; Q158S/Y159S (mutant is unable to form stable dimers and shows a decreased melting temperature) [Magotti 2015]
Subunits in Homo sapiens: 45596, calculated from sequence [Wang 2009]
Molecular weight in Homo sapiens: 45596 Da (45596, calculated from sequence) [Wang 2009]
pH optimum in Homo sapiens: 8 (assay at) [Petersen 2009]
Temperature optimum in Homo sapiens: 37 °C (assay at) [Petersen 2009]
Thermal stability in Homo sapiens: 70 °C (melting temperature, mutant Q158S/Y159S) [Magotti 2015]; 77 °C (melting temperature, wild-type) [Magotti 2015]
Crystal structure in Homo sapiens: to 2.65 A resolution. NAPE-PLD forms homodimers partly separated by an internal about 9 A wide channel and adapted to associate with phospholipids. A hydrophobic cavity provides an entryway for N-acylphosphatidylethanolamine into the active site, where a binuclear Zn2+ center is involved in hydrolysis. Bile acids bind with high affinity to selective pockets in this cavity, enhancing dimer assembly and enabling catalysis [Magotti 2015]
Cloning in Homo sapiens: stable expression of NAPE-PLD in HEK-293 cells [Petersen 2009]
Names used in Homo sapiens: NAPE-PLD [Okamoto 2007, Petersen 2009, Scott 2015]; NAPEPLD [Magotti 2015]

Protein in Canis lupus familiaris: studied in [Wang 2009]
Natural substrates and products in Canis lupus familiaris: N-arachidonoylphosphatidylethanolamine + H2O -> N-arachidonoylethanolamine + phosphatidic acid (the enzyme is involved in the biosynthesis of anandamide (N-arachidonoylethanolamine). NAPE-PLD is responsible for the conversion of N-acylphosphatidylethanolamines to N-acylethanolamines in vivo, but other enzyme(s) or pathway(s) are also involved in it, especially in the formation of polyunsaturated N-acylethanolamines, including anandamide. Unlike classical neurotransmitters and neuropeptides, endocannabinoids are not stored in vesicles in the cell, rather they are produced on demand from membrane phospholipids by a series of intracellular enzymes and released from cells, followed by immediate action as signaling molecules. Binding of endocannabinoids as well as cannabinoids to cannabinoid receptors results in the decrease in intracellular cyclic AMP level and the activation of mitogen-activated protein kinase through the coupled Gi/o proteins. The activation of cannabinoid receptors modulates ion channels through Gi/o proteins, leading to the activation of A-type and inwardly rectifying potassium channels and the inhibition of N-type and P/Q-type calcium channels. The endocannabinoid system is involved in a broad range of physiological functions, such as emotion, cardiovascular regulation, energy metabolism, and reproduction, and in a growing number of pathophysiological conditions; product: N-arachidonoylethanolamine i.e. anandamide) [Wang 2009]
Substrates and products in Canis lupus familiaris: lacks the ability to catalyze a transphosphatidylation [Wang 2009]; N-arachidonoylphosphatidylethanolamine + H2O -> N-arachidonoylethanolamine + phosphatidic acid [Wang 2009]
Localisation in Canis lupus familiaris: membrane [Wang 2009]

References:
[Ueda 2005] Ueda, N.; Okamoto, Y.; Morishita, J. N-acylphosphatidylethanolamine-hydrolyzing phospholipase D: a novel enzyme of the beta-lactamase fold family releasing anandamide and other N-acylethanolamines (2005), Life Sci., 77, 1750-1758.
[Wang 2006] Wang, J.; Okamoto, Y.; Morishita, J.; Tsuboi, K.; Miyatake, A.; Ueda, N. Functional analysis of the purified anandamide-generating phospholipase D as a member of the metallo-beta-lactamase family (2006), J. Biol. Chem., 281, 12325-12335.
[Egertova 2008] Egertova, M.; Simon, G.M.; Cravatt, B.F.; Elphick, M.R. Localization of N-acyl phosphatidylethanolamine phospholipase D (NAPE-PLD) expression in mouse brain: A new perspective on N-acylethanolamines as neural signaling molecules (2008), J. Comp. Neurol., 506, 604-615.
[Fezza 2005] Fezza, F.; Gasperi, V.; Mazzei, C.; Maccarrone, M. Radiochromatographic assay of N-acyl-phosphatidylethanolamine-specific phospholipase D activity (2005), Anal. Biochem., 339, 113-120.
[Okamoto 2005] Okamoto, Y.; Morishita, J.; Wang, J.; Schmid, P.C.; Krebsbach, R.J.; Schmid, H.H., Ueda, N. Mammalian cells stably overexpressing N-acylphosphatidylethanolamine-hydrolysing phospholipase D exhibit significantly decreased levels of N-acylphosphatidylethanolamines (2005), Biochem. J., 389, 241-247.
[Leung 2006] Leung, D.; Saghatelian, A.; Simon, G.M.; Cravatt, B.F. Inactivation of N-acyl phosphatidylethanolamine phospholipase D reveals multiple mechanisms for the biosynthesis of endocannabinoids (2006), Biochemistry, 45, 4720-4726.
[Okamoto 2007] Okamoto, Y.; Wang, J.; Morishita, J.; Ueda, N. Biosynthetic pathways of the endocannabinoid anandamide (2007), Chem. Biodivers., 4, 1842-1857.
[Petersen 2009] Petersen, G.; Pedersen, A.H.; Pickering, D.S.; Begtrup, M.; Hansen, H.S. Effect of synthetic and natural phospholipids on N-acylphosphatidylethanolamine-hydrolyzing phospholipase D activity (2009), Chem. Phys. Lipids, 162, 53-61.
[Wang 2008] Wang, J.; Zhao, L.Y.; Uyama, T.; Tsuboi, K.; Wu, X.X., Kakehi, Y.; Ueda, N. Expression and secretion of N-acylethanolamine-hydrolysing acid amidase in human prostate cancer cells (2008), J. Biochem., 144, 685-690.
[Guo 2005] Guo, Y.; Wang, H.; Okamoto, Y.; Ueda, N.; Kingsley, P.J.; Marnett, L.J.; Schmid, H.H.; Das, S.K.; Dey, S.K. N-Acylphosphatidylethanolamine-hydrolyzing phospholipase D is an important determinant of uterine anandamide levels during implantation (2005), J. Biol. Chem., 280, 23429-23432.
[Nyilas 2008] Nyilas, R.; Dudok, B.; Urbán, G.M.; Mackie, K.; Watanabe, M.; Cravatt, B.F.; Freund, T.F.; Katona, I. Enzymatic machinery for endocannabinoid biosynthesis associated with calcium stores in glutamatergic axon terminals (2008), J. Neurosci., 28, 1058-1063.
[Zhu 2011] Zhu, C.; Solorzano, C.; Sahar, S.; Realini, N.; Fung, E.; Sassone-Corsi, P.; Piomelli, D. Proinflammatory stimuli control NAPE-PLD expression in macrophages (2011), Mol. Pharmacol., 79, 786-792.
[Cristino 2008] Cristino, L.; Starowicz, K.; de Petrocellis, L.; Morishita, J.; Ueda, N.; Guglielmotti, V.; di Marzo, V. Immunohistochemical localization of anabolic and catabolic enzymes for anandamide and other putative endovanilloids in the hippocampus and cerebellar cortex of the mouse brain (2008), Neuroscience, 151, 955-968.
[Nagy 2009] Nagy, B.; Fedonidis, C.; Photiou, A.; Wahba, J.; Paule, C.C.; Ma, D.; Buluwela, L.; Nagy, I. Capsaicin-sensitive primary sensory neurons in the mouse express N-acyl phosphatidylethanolamine phospholipase D (2009), Neuroscience, 161, 572-577.
[Wang 2009] Wang, J.; Ueda, N. Biology of endocannabinoid synthesis system (2009), Prostaglandins Other Lipid Mediat., 89, 112-119.
[Wellner 2011] Wellner, N.; Tsuboi, K.; Madsen, A.N.; Holst, B.; Diep, T.A.; Nakao, M.; Tokumura, A.; Burns, M.P.; Deutsch, D.G.; Ueda, N.; Hansen, H.S. Studies on the anorectic effect of N-acylphosphatidylethanolamine and phosphatidylethanolamine in mice (2011), Biochim. Biophys. Acta, 1811, 508-512.
[Tsuboi 2011] Tsuboi, K.; Okamoto, Y.; Ikematsu, N.; Inoue, M.; Shimizu, Y.; Uyama, T.; Wang, J.; Deutsch, D.G.; Burns, M.P.; Ulloa, N.M.; Tokumura, A.; Ueda, N. Enzymatic formation of N-acylethanolamines from N-acylethanolamine plasmalogen through N-acylphosphatidylethanolamine-hydrolyzing phospholipase D-dependent and -independent pathways (2011), Biochim. Biophys. Acta, 1811, 565-577.
[Reguero 2014] Reguero, L.; Puente, N.; Elezgarai, I.; Ramos-Uriarte, A.; Gerrikagoitia, I.; Bueno-Lopez, J.L.; Donate, F.; Grandes, P. Subcellular localization of NAPE-PLD and DAGL-alpha in the ventromedial nucleus of the hypothalamus by a preembedding immunogold method (2014), Histochem. Cell Biol., 141, 543-550.
[Pickel 2012] Pickel, V.M.; Shobin, E.T.; Lane, D.A.; Mackie, K. Cannabinoid-1 receptors in the mouse ventral pallidum are targeted to axonal profiles expressing functionally opposed opioid peptides and contacting N-acylphosphatidylethanolamine-hydrolyzing phospholipase D terminals (2012), Neuroscience, 227, 10-21.
[Scott 2015] Scott, S.; Spencer, C.; OReilly, M.; Brown, K.; Lavieri, R.; Cho, C.; Jung, D.; Larock, R.; Brown, H.; Lindsley, C. Discovery of desketoraloxifene analogues as inhibitors of mammalian, Pseudomonas aeruginosa, and NAPE phospholipase D enzymes (2015), ACS Chem. Biol., 10, 421-432 .
[Leishman 2016] Leishman, E.; Mackie, K.; Luquet, S.; Bradshaw, H.B. Lipidomics profile of a NAPE-PLD KO mouse provides evidence of a broader role of this enzyme in lipid metabolism in the brain (2016), Biochim. Biophys. Acta, 1861, 491-500 .
[Castellani 2017] Castellani, B.; Diamanti, E.; Pizzirani, D.; Tardia, P.; Maccesi, M.; Realini, N.; Magotti, P.; Garau, G.; Bakkum, T.; Rivara, S.; Mor, M.; Piomelli, D. Synthesis and characterization of the first inhibitor of N-acylphosphatidylethanolamine phospholipase D (NAPE-PLD) (2017), Chem. Commun. (Camb.), 53, 12814-12817 .
[Correa 2016] Correa, F.; De Laurentiis, A.; Franchi, A.M. Ethanol downregulates N-acyl phosphatidylethanolamine-phospholipase D expression in BV2 microglial cells via epigenetic mechanisms (2016), Eur. J. Pharmacol., 786, 224-233 .
[Inoue 2017] Inoue, M.; Tsuboi, K.; Okamoto, Y.; Hidaka, M.; Uyama, T.; Tsutsumi, T.; Tanaka, T.; Ueda, N.; Tokumura, A. Peripheral tissue levels and molecular species compositions of N-acyl-phosphatidylethanolamine and its metabolites in mice lacking N-acyl-phosphatidylethanolamine-specific phospholipase D (2017), J. Biochem., 162, 449-458 .
[Chen 2017] Chen, Z.; Zhang, Y.; Guo, L.; Dosoky, N.; de Ferra, L.; Peters, S.; Niswender, K.D.; Davies, S.S. Leptogenic effects of NAPE require activity of NAPE-hydrolyzing phospholipase D (2017), J. Lipid Res., 58, 1624-1635 .
[Lin 2018] Lin, L.; Metherel, A.H.; Kitson, A.P.; Alashmali, S.M.; Hopperton, K.E.; Trepanier, M.O.; Jones, P.J.; Bazinet, R.P. Dietary fatty acids augment tissue levels of n-acylethanolamines in n-acylphosphatidylethanolamine phospholipase D (NAPE-PLD) knockout mice (2018), J. Nutr. Biochem., 62, 134-142 .
[Magotti 2015] Magotti, P.; Bauer, I.; Igarashi, M.; Babagoli, M.; Marotta, R.; Piomelli, D.; Garau, G. Structure of human N-acylphosphatidylethanolamine-hydrolyzing phospholipase D regulation of fatty acid ethanolamide biosynthesis by bile acids (2015), Structure, 23, 598-604 .